MNXR107522: bacitracin synthetase 2

Reaction: bacitracin = D-ornithine
Not balanced or not checked.
Compounds:
- bacitracin (MNXM10768; chebi:28669)
- D-ornithine (MNXM1148; chebi:57668), C5H13N2O2, charge 1, SMILES [NH3+]CCC[C@@H]([NH3+])C(=O)[O-]

The same reaction in each source database:
- KEGG R02460 (bacitracin synthetase 2): D-Ornithine <=> Bacitracin
